RAB40AL (RAB40A, member RAS oncogene family-like)
Signalling relations curated in SPIKE. Organism: Homo sapiens.

Member of: Rab GTPases (family)